MNXR161617: Phospholipid: diacylglycerol acyltransferase (14:0/20:5(5Z,8Z,11Z,14Z,17Z)/22:6(4Z,7Z,10Z,13Z,16Z,19Z))

Reaction: 1,2-Diacyl-sn-glycerol(14:0/20:5(5Z,8Z,11Z,14Z,17Z)) (MNXM1091508) + Phosphatidylcholine(20:5(5Z,8Z,11Z,14Z,17Z)/22:6(4Z,7Z,10Z,13Z,16Z,19Z)) (MNXM1093807) = 1-20:5(5Z,8Z,11Z,14Z,17Z)-2-lysophosphatidylcholine (MNXM1091654) + Triacylglycerol (14:0/20:5(5Z,8Z,11Z,14Z,17Z)/22:6(4Z,7Z,10Z,13Z,16Z,19Z)) (MNXM1094170)
Not balanced or not checked.

The same reaction in each source database:
- BiGG PLDAGAT_MYRS_EPA_DHA_PC_6_c (Phospholipid: diacylglycerol acyltransferase (14:0/20:5(5Z,8Z,11Z,14Z,17Z)/22:6(4Z,7Z,10Z,13Z,16Z,19Z))): 1-20:5(5Z,8Z,11Z,14Z,17Z)-2-lysophosphatidylcholine + Triacylglycerol (14:0/20:5(5Z,8Z,11Z,14Z,17Z)/22:6(4Z,7Z,10Z,13Z,16Z,19Z)) = 1,2-Diacyl-sn-glycerol(14:0/20:5(5Z,8Z,11Z,14Z,17Z)) + Phosphatidylcholine(20:5(5Z,8Z,11Z,14Z,17Z)/22:6(4Z,7Z,10Z,13Z,16Z,19Z))
